Organism: Homo sapiens
Source: OmniPath curated transcription factor targets

Targets, with the resources that list them (2):
- KISS1 (KiSS-1 metastasis suppressor): CollecTRI, TRRUST; PMID 12543799
- TXNIP (thioredoxin interacting protein): CollecTRI, TRRUST; PMID 12543799

Transcription factor: MED23 (mediator complex subunit 23)
